diacylglycerol and triacylglycerol biosynthesis
GO-CAM causal activity model. Organism: Saccharomyces cerevisiae S288C.

Activities:
1. glycerol-3-phosphate O-acyltransferase activity, enabled by GPT2 [automatically integrated combinatorial: GO_REF:0000123]
   acyl-CoA + sn-glycerol 3-phosphate(2-) => 1-acyl-sn-glycerol 3-phosphate + coenzyme A(4-) [GO_REF:0000123]
   occurs in: cytosol [GO_REF:0000123]
   part of: triglyceride biosynthetic process [GO_REF:0000123]

2. glycerol-3-phosphate O-acyltransferase activity, enabled by SCT1 [automatically integrated combinatorial: GO_REF:0000123]
   acyl-CoA + sn-glycerol 3-phosphate(2-) => 1-acyl-sn-glycerol 3-phosphate + coenzyme A(4-) [GO_REF:0000123]
   occurs in: cytosol [GO_REF:0000123]
   part of: triglyceride biosynthetic process [GO_REF:0000123]

3. 1-acylglycerol-3-phosphate O-acyltransferase activity, enabled by SLC1 [automatically integrated combinatorial: GO_REF:0000123]
   1-acyl-sn-glycerol 3-phosphate + acyl-CoA => 1,2-diacyl-sn-glycerol 3-phosphate + coenzyme A(4-) [GO_REF:0000123]
   occurs in: cytosol [GO_REF:0000123]
   part of: triglyceride biosynthetic process [GO_REF:0000123]

4. phosphatidate phosphatase activity, enabled by DPP1 [automatically integrated combinatorial: GO_REF:0000123]
   water + 1,2-diacyl-sn-glycerol 3-phosphate => 1,2-diacyl-sn-glycerol + hydrogenphosphate [GO_REF:0000123]
   occurs in: cytosol [GO_REF:0000123]
   part of: triglyceride biosynthetic process [GO_REF:0000123]

5. CTP-dependent diacylglycerol kinase activity, enabled by DGK1 [direct assay: PMID 18458075]
   1,2-diacyl-sn-glycerol + CTP(4-) => hydron + 1,2-diacyl-sn-glycerol 3-phosphate + CDP(3-) [GO_REF:0000123]
   occurs in: cytosol [GO_REF:0000123]
   part of: triglyceride biosynthetic process [GO_REF:0000123]

6. phosphatidate phosphatase activity, enabled by PAH1 [automatically integrated combinatorial: GO_REF:0000123]
   1,2-diacyl-sn-glycerol 3-phosphate + water => 1,2-diacyl-sn-glycerol + hydrogenphosphate [GO_REF:0000123]
   occurs in: cytosol [GO_REF:0000123]
   part of: triglyceride biosynthetic process

7. phosphatidate phosphatase activity, enabled by LPP1 [automatically integrated combinatorial: GO_REF:0000123]
   1,2-diacyl-sn-glycerol 3-phosphate + water => 1,2-diacyl-sn-glycerol + hydrogenphosphate [GO_REF:0000123]
   occurs in: cytosol [GO_REF:0000123]
   part of: triglyceride biosynthetic process [GO_REF:0000123]

8. phospholipid:diacylglycerol acyltransferase activity, enabled by LRO1 [automatically integrated combinatorial: GO_REF:0000123]
   1,2-diacyl-sn-glycero-3-phosphocholine(1+) + 1,2-diacyl-sn-glycerol => 1-O-acyl-sn-glycero-3-phosphocholine(1+) + triacyl-sn-glycerol [GO_REF:0000123]
   occurs in: cytosol [GO_REF:0000123]
   part of: triglyceride biosynthetic process [GO_REF:0000123]

9. 
   1,2-diacyl-sn-glycerol => 2-monoglyceride + triacyl-sn-glycerol [GO_REF:0000123]
   occurs in: cytosol [GO_REF:0000123]
   part of: triglyceride biosynthetic process [GO_REF:0000123]

10. diacylglycerol O-acyltransferase activity, enabled by DGA1 [automatically integrated combinatorial: GO_REF:0000123]
   1,2-diacyl-sn-glycerol + acyl-CoA => coenzyme A(4-) + triacyl-sn-glycerol [GO_REF:0000123]
   occurs in: cytosol [GO_REF:0000123]
   part of: triglyceride biosynthetic process [GO_REF:0000123]

Gene products: DGA1, DGK1, DPP1, GPT2, LPP1, LRO1, PAH1, SCT1, SLC1